Regulator: TFE3
Type: protein
Organism: Homo sapiens
Identifier: P19532
Protein name: Transcription factor E3

Targets:
- TFE3 increases the expression of ATG16L1 by transcriptional regulation (indirect). PMID 24448649
- TFE3 increases the expression of ATG9B by transcriptional regulation (indirect). PMID 24448649
- TFE3 increases the expression of ATP6V0D1 by transcriptional regulation (indirect). PMID 24448649
- TFE3 increases the expression of ATP6V0D2 by transcriptional regulation (indirect). PMID 24448649
- TFE3 increases the expression of ATP6V1C1 by transcriptional regulation (indirect). PMID 24448649
- TFE3 increases the expression of CD63 by transcriptional regulation (indirect). PMID 24448649
- TFE3 increases the expression of CLCN3 by transcriptional regulation (indirect). PMID 24448649
- TFE3 increases the expression of CLCN7 by transcriptional regulation (indirect). PMID 24448649
- TFE3 increases the expression of CTSA by transcriptional regulation (indirect). PMID 24448649
- TFE3 increases the expression of CTSD by transcriptional regulation (indirect). PMID 24448649
- TFE3 increases the expression of CTSF by transcriptional regulation (indirect). PMID 24448649
- TFE3 increases the expression of CTSS by transcriptional regulation (indirect). PMID 24448649
- TFE3 increases the expression of FLCN by transcriptional regulation (indirect). PMID 24448649
- TFE3 increases the expression of GAA by transcriptional regulation (indirect). PMID 24448649
- TFE3 increases the expression of GABARAPL1 by transcriptional regulation (indirect). PMID 24448649
- TFE3 increases the expression of GBA by transcriptional regulation (indirect). PMID 24448649
- TFE3 increases the expression of GLA by transcriptional regulation (indirect). PMID 24448649
- TFE3 increases the expression of HEXA by transcriptional regulation (indirect). PMID 24448649
- TFE3 increases the expression of LAMP1 by transcriptional regulation (indirect). PMID 24448649
- TFE3 increases the expression of MCOLN1 by transcriptional regulation (indirect). PMID 24448649
- TFE3 increases the expression of MYH9 by transcriptional regulation (indirect). PMID 11467950
- TFE3 increases the expression of PIP4P1 by transcriptional regulation (indirect). PMID 29146937
- TFE3 increases the expression of RRAGC by transcriptional regulation (indirect). PMID 24448649
- TFE3 increases the expression of UVRAG by transcriptional regulation (indirect). PMID 24448649
- TFE3 increases the expression of WIPI1 by transcriptional regulation (indirect). PMID 24448649